References for The Bis/Tris-thiourea Tripodal-based Chloride Carrier (TUT-CC) Family (TC 2.B.15)
============================================================

Marques I., Colaco AR., Costa PJ., Busschaert N., Gale PA. and Felix V. (2014). Tris-thiourea tripodal-based molecules as chloride transmembrane transporters: insights from molecular dynamics simulations. Soft Matter. 10(20):3608-21.
Spooner, M.J., H. Li, I. Marques, P.M.R. Costa, X. Wu, E.N.W. Howe, N. Busschaert, S.J. Moore, M.E. Light, D.N. Sheppard, V. Félix, and P.A. Gale. (2019). Fluorinated synthetic anion carriers: experimental and computational insights into transmembrane chloride transport. Chem Sci 10: 1976-1985.
Valkenier, H. and A.P. Davis. (2013). Making a match for Valinomycin: steroidal scaffolds in the design of electroneutral, electrogenic anion carriers. Acc Chem Res 46: 2898-2909.
Valkenier, H., L.W. Judd, H. Li, S. Hussain, D.N. Sheppard, and A.P. Davis. (2014). Preorganized bis-thioureas as powerful anion carriers: chloride transport by single molecules in large unilamellar vesicles. J. Am. Chem. Soc. 136: 12507-12512.